zinc finger and BTB domain-containing protein 18/42
KEGG ortholog K23196
Symbol: ZBTB18_42

Diseases:
  Autosomal dominant intellectual developmental disorder (H00773)
  Lethal congenital contractural syndrome (H00865)

Functional classification:
  KEGG Orthology (KO) > Brite Hierarchies > Protein families: genetic information processing > Transcription factors
  KEGG Orthology (KO) > Brite Hierarchies > Protein families: genetic information processing > Chromosome and associated proteins
  Transcription factors > Eukaryotic type > Zinc finger > Cys2His2 BTB-ZF factors
  Chromosome and associated proteins > Eukaryotic type > Chromatin remodeling factors > Other chromatin remodeling factors

Genes in model organisms:
  Homo sapiens (human): ZBTB42, ZBTB18
  Mus musculus (house mouse): Zbtb18, Zbtb42
  Rattus norvegicus (rat): Zbtb18, Zbtb42
  Danio rerio (zebrafish): zbtb18, zbtb42

References:
  Aoki K et al. RP58 associates with condensed chromatin and mediates a sequence-specific transcriptional repression. J Biol Chem 273:26698-704 (1998) PMID:9756912
